Organism: Homo sapiens

Receptors in cell-cell communication lists:
- FSHR (Follicle-stimulating hormone receptor): listed by CellPhoneDB v5, OmniPath ligrecextra; Signaling by Choriogonadotropin; ligand-receptor; stimulation

Ligand: CGA+FSHB